Ovca2 (MGI:MGI:2179725)
Organism: Mus musculus
Type: Gene Ontology causal activity model

Annotated activities:
- Ovca2 has no recorded molecular function [no data found: GO_REF:0000015]
Other statements:
- Ovca2 (located in cytoplasm) [direct assay: PMID 11527402]
- Ovca2 (located in nucleus) [direct assay: PMID 11527402]